Organism: Homo sapiens

Regulation collected from pathway and interaction resources:
1. E2F4 (Transcription factor E2F4) regulates transcription of [this gene product] [HTRIdb; PMID 17531812]

Intercellular roles and location: ecm, secreted, secreted enzyme

Target: RNASE9
Identifier: P60153
Protein name: Inactive ribonuclease-like protein 9